Fructose and mannose metabolism in Thermotoga sp. RQ7
Subsystem of Gautam2020-Metabolic network of Thermotoga sp. Strain RQ7 (BioModels BIOMD0000001092), a genome-scale metabolic model of Thermotoga sp. RQ7. It holds 9 reactions and 8 genes.
The model assigns no subsystems; reactions are grouped by the KEGG pathway of their KEGG reaction, so a group may be only a fragment of its pathway.

1. D Fructose 1 phosphate D glyceraldehyde 3 phosphate lyase, EC 4.1.2.13
   D-Fructose 1-phosphate <-> Glycerone_phosphate + D-Glyceraldehyde  (cytosol)
   Genes: TRQ7_RS03265
   Rhea 30851, 30853; KEGG R02568; MetaNetX MNXR99460

2. Triose-phosphate isomerase, EC 5.3.1.1
   Glycerone_phosphate <-> Glyceraldehyde3_phosphate  (cytosol)
   Genes: TRQ7_RS01215
   Rhea 18587, 18588; KEGG R01015; MetaNetX MNXR104918

3. Rhamnulose-1-phosphate aldolase, EC 4.1.2.19
   L-Rhamnulose 1-phosphate <-> Glycerone_phosphate + L-Lactaldehyde  (cytosol)
   Genes: TRQ7_RS08810
   Rhea 19689, 19691; KEGG R02263; MetaNetX MNXR104043

4. Hexokinase (D-mannose:ATP), EC 2.7.1.1, 2.7.1.7
   ATP + D-Mannose -> ADP + H + D-Mannose 6-phosphate  (cytosol)
   Rhea 11028, 11030; KEGG R01326; MetaNetX MNXR95795

5. Mannose-6-phosphate isomerase, EC 5.3.1.8
   D-Mannose 6-phosphate <-> D fructose 6 phosphate  (cytosol)
   Genes: TRQ7_RS00970
   KEGG R01819; MetaNetX MNXR101382

6. Mannitol dehydrogenase (fructose), EC 1.1.1.67, 1.1.1.11
   NAD + D-Mannitol -> D-Fructose + H + NADH; Nicotinamide adenine dinucleotide - reduced  (cytosol)
   Genes: TRQ7_RS03275
   Rhea 12087, 12084; KEGG R00868; MetaNetX MNXR101675

7. Hexokinase (D-fructose:ATP)/fructokinase, EC 2.7.1.1, 2.7.1.4
   ATP + D-Fructose -> ADP + D fructose 6 phosphate + H  (cytosol)
   Genes: TRQ7_RS03285
   KEGG R00867; MetaNetX MNXR100614

8. L-rhamnose isomerase, EC 5.3.1.14
   L-Rhamnose <-> L-Rhamnulose  (cytosol)
   Genes: TRQ7_RS08815
   Rhea 23161, 23163; KEGG R02437; MetaNetX MNXR104038

9. Rhamnulokinase, EC 2.7.1.5
   ATP + L-Rhamnulose -> ADP + H + L-Rhamnulose 1-phosphate  (cytosol)
   Genes: TRQ7_RS08805
   Rhea 20119, 20117; KEGG R03014; MetaNetX MNXR104039